# mmu-miR-669a-3p

Organism: Mus musculus
Source: miRTarBase
Content: experimentally tested microRNA to target interactions; genes are those of the organism named

Weak evidence from HITS-CLIP, PMID 21258322 (4):
Zfp994, Gm7616, Chmp1b2, Zfp37

Weak evidence from HITS-CLIP, PMID 23597149 (1):
Cry2

Weak evidence from HITS-CLIP, PMID 25083871 (11):
- Arrdc3 (arrestin domain containing 3)
- Ccdc82 (coiled-coil domain containing 82)
- Cd47 (CD47 antigen (Rh-related antigen, integrin-associated signal transducer))
- Csde1 (cold shock domain containing E1, RNA binding)
- Kras (Kras proto-oncogene, GTPase)
- Nat8f2 (N-acetyltransferase 8 (GCN5-related) family member 2)
- Nat8f4 (N-acetyltransferase 8 (GCN5-related) family member 4)
- Rnf11 (ring finger protein 11)
- Shh (sonic hedgehog signaling molecule)
- Sipa1l1 (signal-induced proliferation-associated 1 like 1)
- Wdfy3 (WD repeat and FYVE domain containing 3)
